Syn2 (MGI:MGI:103020)
Organism: Mus musculus
Type: Gene Ontology causal activity model

Annotated activities:
- Syn2 has identical protein binding; input Syn2 [PMID 15071120]
- Syn2 acts causally upstream of or within neurotransmitter secretion (occurs in CNS neuron (sensu Vertebrata); occurs in occipital cortex) [PMID 7777057]
- Syn2 acts causally upstream of or within neurotransmitter secretion (occurs in hippocampus; occurs in CNS neuron (sensu Vertebrata)) [PMID 7777057]
- Syn2 has protein binding; input Stxbp2; occurs in pancreatic acinar cell; occurs in pancreatic acinus; occurs in plasma membrane [PMID 18535671]
Other statements:
- CNS neuron (sensu Vertebrata)
- Syn2 (located in glutamatergic synapse) [PMID 25429150]
- Syn2 (located in plasma membrane (part of pancreatic acinar cell; part of pancreatic acinus)) [PMID 18535671]
- Syn2 (located in postsynaptic density) [PMID 17114649]
- Syn2 (located in synapse) [PMID 15071120]
- Syn2 (located in synaptic vesicle membrane) [PMID 15071120]
- Syn2 (part of SNARE complex (located in plasma membrane (part of pancreatic acinus; part of pancreatic acinar cell))) [PMID 18535671]
- neurotransmitter secretion (occurs in hippocampus) [PMID 7777057]
- neurotransmitter secretion (occurs in occipital cortex) [PMID 7777057]